VPS25 (SGD:S000003863)
Organism: Saccharomyces cerevisiae S288C
Type: Gene Ontology causal activity model

Annotated activities:
- VPS25 acts in protein targeting to vacuole [mutant phenotype: PMID 12194858]
- VPS25 acts in ATP export [mutant phenotype: PMID 26585826]
- VPS25 acts in negative regulation of transcription by RNA polymerase II (happens during cellular response to glucose stimulus) [mutant phenotype: PMID 11278625]
- VPS25 has structural molecule activity [mutant phenotype: PMID 15469844]
Other statements:
- VPS25 (located in cytosol) [high throughput direct assay: PMID 26928762]
- VPS25 (part of ESCRT II complex) [direct assay: PMID 12194858]